Organism: Deinococcus geothermalis (strain DSM 11300 / CIP 105573 / AG-3a)

Sub-pathway: D-glyceraldehyde 3-phosphate and glycerone phosphate from D-glucose
Step 2 of 4: Glucose-6-phosphate isomerase, gene pgi (Dgeo_1304), UniProt Q1IYT4, EC 5.3.1.9
  alpha-D-glucose 6-phosphate = beta-D-fructose 6-phosphate [RHEA:11816]
  Location: Cytoplasm
  Evidence for the pathway: by sequence model

Sub-pathway: D-glyceraldehyde 3-phosphate from glycerone phosphate
Step 1 of 1: Triosephosphate isomerase, gene tpiA (Dgeo_1135), UniProt Q1IZA2, EC 5.3.1.1
  D-glyceraldehyde 3-phosphate = dihydroxyacetone phosphate [RHEA:18585]
  Location: Cytoplasm
  Function: Involved in the gluconeogenesis. Catalyzes stereospecifically the conversion of dihydroxyacetone phosphate (DHAP) to D-glyceraldehyde-3-phosphate (G3P).
  Evidence for the pathway: by sequence model

Sub-pathway: pyruvate from D-glyceraldehyde 3-phosphate
Step 2 of 5: Phosphoglycerate kinase, gene pgk (Dgeo_1134), UniProt Q1IZA3, EC 2.7.2.3
  (2R)-3-phosphoglycerate + ATP = (2R)-3-phospho-glyceroyl phosphate + ADP [RHEA:14801]
  Location: Cytoplasm
  Evidence for the pathway: by sequence model
Step 3 of 5: Probable 2,3-bisphosphoglycerate-independent phosphoglycerate mutase, gene apgM (Dgeo_2232), UniProt Q1IW58, EC 5.4.2.12
  (2R)-2-phosphoglycerate = (2R)-3-phosphoglycerate [RHEA:15901]
  Function: Catalyzes the interconversion of 2-phosphoglycerate and 3-phosphoglycerate.
  Evidence for the pathway: by sequence model
Step 4 of 5: Enolase, gene eno (Dgeo_0004), UniProt Q1J2H6, EC 4.2.1.11
  (2R)-2-phosphoglycerate = phosphoenolpyruvate + H2O [RHEA:10164]
  Cofactors: Mg(2+)
  Location: Cytoplasm. Secreted. Cell surface
  Evidence for the pathway: by sequence model

Pathway: glycolysis (carbohydrate degradation) in Deinococcus geothermalis (strain DSM 11300 / CIP 105573 / AG-3a).
